Pathway: glycerophospholipid metabolism
Organism: Saccharophagus degradans (strain 2-40 / ATCC 43961 / DSM 17024)

Class: Membrane lipid metabolism

Member: Glycerol-3-phosphate dehydrogenase [NAD(P)+], gene gpsA (Sde_2098), UniProt Q21IX1, EC 1.1.1.94
  dihydroxyacetone phosphate + NADH + H(+) => sn-glycerol 3-phosphate + NAD(+) [RHEA:11092]
  dihydroxyacetone phosphate + NADPH + H(+) => sn-glycerol 3-phosphate + NADP(+) [RHEA:11096]
  Location: Cytoplasm
  Evidence for the pathway: by sequence model
